enabled by unc-51 Cele
Organism: Caenorhabditis elegans
Type: Gene Ontology causal activity model
Gene products: unc-51

Activities:
1. protein serine/threonine kinase activity, enabled by unc-51 [sequence similarity: PMID 9224897]